Relations of Homo sapiens OR10A3 in Comparative Toxicogenomics Database, through Pathway Commons
This database curates links between chemicals and genes. Its gene-to-gene pairs are inferred by rule, often only because both genes are linked to the same chemical, so the cited papers may not show a direct effect.

OR10A3 is affected by CGP 52608 [PMID 28238834]; aflatoxin B1 [PMID 27153756]; benzo[a]pyrene [PMID 27901495]; crocidolite asbestos [PMID 17331233].
OR10A3 is in a complex with RORA.